MNXR168179: tRNA pseudouridine(55) synthase

Reaction: uridine(55) in tRNA (MNXM1089905) = pseudouridine(55) in tRNA (MNXM1089906)
Not balanced or not checked.
Compounds:
- uridine(55) in tRNA (MNXM1089905; rheaG:10101)
- pseudouridine(55) in tRNA (MNXM1089906; rheaG:10102)
EC numbers: 5.4.99.25 (tRNA pseudouridine(55) synthase)

The same reaction in each source database:
- Rhea 42532: uridine(55) in tRNA = pseudouridine(55) in tRNA
